deaminated glutathione amidase
Rhea reaction RHEA:54532

Enzyme classification: EC 3.5.1.128, deaminated glutathione amidase
Equation: N-(4-oxoglutaryl)-L-cysteinylglycine + H2O = L-cysteinylglycine + 2-oxoglutarate
Left side:
- N-(4-oxoglutaryl)-L-cysteinylglycine [N-(4-oxoglutaryl)-L-cysteinylglycine(2−)]: CHEBI:138256; formula C10H12N2O7S, charge -2; SMILES O=C([O-])CNC(=O)[C@H](CS)NC(=O)CCC(=O)C(=O)[O-]
- H2O [water]: CHEBI:15377; formula H2O, charge 0; SMILES O
Right side:
- L-cysteinylglycine [L-cysteinylglycine zwitterion]: CHEBI:61694; formula C5H10N2O3S, charge 0; SMILES [NH3+][C@@H](CS)C(=O)NCC(=O)[O-]
- 2-oxoglutarate [2-oxoglutarate(2−)]: CHEBI:16810; formula C5H4O5, charge -2; SMILES O=C([O-])CCC(=O)C(=O)[O-]
Reaction SMILES (left to right): O=C([O-])CNC(=O)[C@H](CS)NC(=O)CCC(=O)C(=O)[O-].[H]O[H]>>[NH3+][C@@H](CS)C(=O)NCC(=O)[O-].O=C([O-])CCC(=O)C(=O)[O-]
Status: approved, chemically balanced.
Gene Ontology function: GO:0110050 deaminated glutathione amidase activity
Cross-references: MetaCyc RXN-18696; KEGG R12024

Enzymes curated in Swiss-Prot (12 proteins, 12 organisms):
- Arabidopsis thaliana (Mouse-ear cress): NLP2, Deaminated glutathione amidase, chloroplastic/cytosolic (Q94JV5; physiological direction left-to-right; experimental; PMID:30692244)
- Escherichia coli (strain B / BL21-DE3): ybeM, Deaminated glutathione amidase (A0A140NCB4; experimental; PMID:28373563)
- Mus musculus (Mouse): Nit1, Deaminated glutathione amidase (Q8VDK1; physiological direction left-to-right; experimental; PMID:28373563)
- Saccharomyces cerevisiae (strain ATCC 204508 / S288c) (Baker's yeast): NIT2, Deaminated glutathione amidase (P47016; experimental; PMID:28373563)
- Synechocystis sp. (strain PCC 6803 / GT-S): nit1, Deaminated glutathione amidase (P0DP66; experimental; PMID:28373563)
- Yersinia enterocolitica: nit1, Deaminated glutathione amidase (P0DP68; experimental; PMID:28373563)
- Bos taurus (Bovine): NIT1, Deaminated glutathione amidase (Q32LH4; by similarity)
- Dictyostelium discoideum (Social amoeba): nit1-1, Deaminated glutathione amidase (Q557J5; by similarity)
- Escherichia coli O157:H7: ybeM, Deaminated glutathione amidase (P58054; by similarity)
- Homo sapiens (Human): NIT1, Deaminated glutathione amidase (Q86X76; by similarity)
- Rattus norvegicus (Rat): Nit1, Deaminated glutathione amidase (Q7TQ94; by similarity)
- Synechocystis sp. (strain ATCC 27184 / PCC 6803 / Kazusa): sll0601, Deaminated glutathione amidase (P55175; by similarity)

Literature: PMID:28373563
